Compound: Typhasterol
KEGG compound C15793
Also called: 2-Deoxycastasterone; (3alpha,5alpha,22R,23R,24S)-3,22,23-Trihydroxyergostan-6-one

[Properties]
- Formula: C28H48O4
- Exact mass: 448.3553
- Mol weight: 448.68

[Reactions]
- 6-Deoxotyphasterol + 2 Oxygen + 2 [Reduced NADPH---hemoprotein reductase] <=> Typhasterol + 3 H2O + 2 [Oxidized NADPH---hemoprotein reductase] (R07458, EC 1.14.14.179)
- 3-Dehydroteasterone <=> Typhasterol (R07469)
- Typhasterol + NADPH + H+ + Oxygen <=> Castasterone + NADP+ + H2O (R07470, EC 1.14.-.-)
- Typhasterol + [Reduced NADPH---hemoprotein reductase] + Oxygen <=> 7-Oxatyphasterol + [Oxidized NADPH---hemoprotein reductase] + 2 H2O (R08841, EC 1.14.14.180, 1.14.14.-)

[Pathways]
- Brassinosteroid biosynthesis (map00905)
- Metabolic pathways (map01100)
- Biosynthesis of secondary metabolites (map01110)

[Classification]
- Lipids > ST  Sterol lipids > ST01 Sterols > ST0103 Ergosterols and C24-methyl derivatives
- Phytochemical compounds > Terpenoids > Steroids > Ergostane

[Cross-references]
- CAS: 87734-68-7
- PubChem: 47205118
- ChEBI: 27173
- LIPIDMAPS: LMST01030130
- KNApSAcK: C00000185
- J-GLOBAL: J146.606B
